# UGT2A1 {ECO:0000312|HGNC:HGNC:12542} (UDP-glucuronosyltransferase 2A1, P0DTE4), Homo sapiens

Lipid metabolism enzyme curated in SwissLipids (SLP:000001983). Curated reactions: 12.

1. 1 chenodeoxycholate + 1 UDP-alpha-D-glucuronate => 1 UDP + 1 chenodeoxycholoyl-24-O-(beta-D-glucuronate) (RHEA:52941)
2. 1 16alpha,17alpha-estriol + 1 UDP-alpha-D-glucuronate => 1 UDP + 1 16alpha,17alpha-estriol 16-O-(beta-D-glucuronate) + 1 H+ (RHEA:52921)
3. 1 UDP-alpha-D-glucuronate + 1 17beta-estradiol => 1 UDP + 1 17beta-estradiol 17-O-(beta-D-glucuronate) + 1 H+ (RHEA:52465)
4. 1 UDP-alpha-D-glucuronate + 1 17alpha-estradiol => 1 UDP + 1 17alpha-estradiol 17-O-(beta-D-glucuronate) + 1 H+ (RHEA:52873)
5. 1 17beta-estradiol + 1 UDP-alpha-D-glucuronate => 1 H+ + 1 UDP + 1 17beta-estradiol 3-O-(beta-D-glucuronate) (RHEA:52461)
6. 1 UDP-alpha-D-glucuronate + 1 17alpha-estradiol => 1 H+ + 1 17alpha-estradiol 3-O-(beta-D-glucuronate) + 1 UDP (RHEA:52869)
7. 1 UDP-alpha-D-glucuronate + 1 testosterone => 1 H+ + 1 testosterone 17-O-(beta-D-glucuronate) + 1 UDP (RHEA:52457)
8. 1 UDP-alpha-D-glucuronate + 1 epitestosterone => 1 UDP + 1 H+ + 1 epitestosterone 17-O-(beta-D-glucuronate) (RHEA:52569)
9. 1 UDP-alpha-D-glucuronate + 1 deoxycholate => 1 UDP + 1 deoxycholoyl-24-O-(beta-D-glucuronate) (RHEA:52949)
10. 1 UDP-alpha-D-glucuronate + 1 lithocholate => 1 lithocholoyl-24-O-(beta-D-glucuronate) + 1 UDP (RHEA:52953)
11. 1 UDP-alpha-D-glucuronate + 1 hyocholate => 1 UDP + 1 hyocholoyl-24-O-(beta-D-glucuronate) (RHEA:52961)
12. 1 lithocholate + 1 UDP-alpha-D-glucuronate => 1 H+ + 1 lithocholoyl-3-O-(beta-D-glucuronate) + 1 UDP (RHEA:53029)